Relations of Homo sapiens HMGA2 in Comparative Toxicogenomics Database, through Pathway Commons
Pathway Commons computed the links between genes from records about chemicals. Many just mean that two genes share a chemical or a treatment in the cited papers.

HMGA2 changes the state of PTK2 [PMID 28830677]; STAT3 [PMID 25725129].
HMGA2 controls expression of CCNB1 [PMID 27071802]; CCND1 [PMID 27071802]; CCNE1 [PMID 27071802]; CDH1 [PMID 25725129]; CDH2 [PMID 25725129]; COX4I1 [PMID 34481905]; HK2 [PMID 34481905]; LDHA [PMID 34481905]; MMP2 [PMID 28830677]; MMP9 [PMID 28830677]; MT-ND1 [PMID 34481905]; PINK1 [PMID 32866567]; PKM [PMID 34481905]; PRKN [PMID 32866567]; SLC2A1 [PMID 34481905]; VIM [PMID 25725129].
HMGA2 has its expression controlled by FGF2 [PMID 37664457]; INS [PMID 28628672]; MIR33B [PMID 25725129]; NOG [PMID 27188386]; TGFB1 [PMID 30165855]; TP73 [PMID 21245298].
HMGA2 is affected by (+)-catechin [PMID 24763279]; (-)-demecolcine [PMID 23649840]; (-)-epigallocatechin 3-gallate [PMID 31195006]; 1-nitropyrene [PMID 19041380]; 17beta-estradiol [PMID 30165855]; 2-deoxy-D-glucose [PMID 34481905]; 3-isobutyl-1-methyl-7H-xanthine [PMID 28628672]; 3-methyladenine [PMID 34481905]; 4,4'-sulfonyldiphenol [PMID 28628672, 31945527, 34186270]; 4-phenylbutyric acid [PMID 36473502]; 5-azacytidine [PMID 21245298]; Arsenic [PMID 25304211]; Bisphenol B [PMID 34186270]; Dasatinib [PMID 20579391]; FR900359 [PMID 37730182]; N(alpha)-methyl-L-tryptophan [PMID 31054353]; N-acetyl-L-cysteine [PMID 27071802]; N-methyl-4-phenylpyridinium [PMID 24810058, 28801915]; N-nitrosodiethylamine [PMID 17854601, 21527772]; Vincristine [PMID 23649840]; acrylamide [PMID 32763439]; aflatoxin B1 [PMID 19770486, 22100608, 27153756]; aflatoxin M1 [PMID 30928695]; all-trans-retinoic acid [PMID 16604517, 33167477]; antimycin A [PMID 33512557].
HMGA2 is affected by aristolochic acid A [PMID 33212167]; benzo[a]pyrene [PMID 19770486, 22316170, 26001963, 26238291, 27901495, 35870112]; benzo[a]pyrene diol epoxide I [PMID 20382639]; bisphenol A [PMID 25181051, 28628672, 29275510, 30903817, 33243503, 33670352 and 1 more]; bisphenol F [PMID 28628672, 34186270]; butanal [PMID 26079696]; cadmium atom [PMID 27071802, 34481905]; cadmium dichloride [PMID 28830677]; cadmium sulfate [PMID 12064557]; caffeine [PMID 31195006, 35688186]; cannabidiol [PMID 27918106]; chromium(6+) [PMID 32866567]; cisplatin [PMID 19561079, 21858171]; cobalt dichloride [PMID 19320972, 19376846]; copper(II) sulfate [PMID 19549813]; crocidolite asbestos [PMID 18687144]; crotonaldehyde [PMID 20471460]; cyclosporin A [PMID 25562108]; deguelin [PMID 33512557]; dexamethasone [PMID 28628672]; dioxygen [PMID 26516004]; dorsomorphin [PMID 27188386]; doxorubicin [PMID 29803840]; ethyl methanesulfonate [PMID 23649840]; flame retardant [PMID 27219277].
HMGA2 is affected by formaldehyde [PMID 23649840, 28937961]; genistein [PMID 22228119]; indometacin [PMID 28628672]; ivermectin [PMID 32959892]; lead(0) [PMID 28903495]; melphalan [PMID 22363485]; methyl methanesulfonate [PMID 23649840, 26011545]; methylarsonous acid [PMID 24625837]; methylmercury chloride [PMID 23179753]; methylparaben [PMID 31745603]; mono(2-ethylhexyl) phthalate [PMID 36695872]; paracetamol [PMID 29067470]; pentanal [PMID 26079696]; permethrin [PMID 37047231]; piroxicam [PMID 21858171]; potassium dichromate [PMID 36473502]; quercitrin [PMID 25193878]; raloxifene hydrochloride [PMID 14699072]; rotenone [PMID 33512557]; silicon dioxide [PMID 19073995, 25351596, 25895662]; sodium arsenite [PMID 28589171]; sulforaphane [PMID 31838189]; sunitinib [PMID 31533062]; tebufenpyrad [PMID 33512557]; trichostatin A [PMID 24935251, 26272509, 27188386].
HMGA2 is affected by triclosan [PMID 30510588]; tunicamycin [PMID 36473502]; urethane [PMID 28818685]; valproic acid [PMID 19136453, 20546886, 23179753, 24896083, 25979313, 26272509 and 2 more].
HMGA2 is in a complex with ATF4.